CUL5: innate immunity interactions
Curated in InnateDB. Organism: Homo sapiens.

- CAND1 physically associates with CUL5 (physical association). anti tag coimmunoprecipitation, epithelial cell, embryonic kidney cell line, PMID 21145461
- COPS6 physically associates with CUL5 (physical association). anti tag coimmunoprecipitation, epithelial cell, embryonic kidney cell line, PMID 21145461
- DCUN1C1 physically associates with CUL5 (physical association). anti tag coimmunoprecipitation, epithelial cell, embryonic kidney cell line, PMID 21145461
- DCUN1D1 physically associates with CUL5 (physical association). anti tag coimmunoprecipitation, epithelial cell, embryonic kidney cell line, PMID 21145461
- NEDD8 physically associates with CUL5 (physical association). anti tag coimmunoprecipitation, epithelial cell, embryonic kidney cell line, PMID 21145461